ABI2: innate immunity interactions
Curated in InnateDB. Organism: Homo sapiens.

AES interacts with ABI2 (physical association). two hybrid, PMID 25416956
ZNF511 interacts with ABI2 (physical association). anti tag coimmunoprecipitation, epithelial cell, embryonic kidney cell line, PMID 26186194